# NIBR-0213
Type: synthetic organic

Targets:
1. S1P1 receptor [S1PR1] (antagonist; pKd 9.4; human; PMID 22999882)
2. S1P1 receptor [S1PR1] (antagonist, selective; pIC50 8.6; human; PMID 22999882)